# Glycerophosphoryl diester phosphodiesterase
Organism: Homo sapiens
Source: UniProt family, family

Members (7):
- GDE1, GDPD1, GDPD2, GDPD3, GDPD4, GDPD5, GPCPD1